# TINAGL1, tubulointerstitial nephritis antigen-like 1 (Homo sapiens)

Lipid-related gene in the LIPID MAPS Proteome Database (LMP004657). Gene ID 64129. UniProt Q9GZM7.

Synonyms: ARG1; LCN7; LIECG3; TINAGRP
Alternate names: tubulointerstitial nephritis antigen-like; OLRG-2; P3ECSL; TIN-Ag-RP; lipocalin 7; TINAG-like 1; TIN Ag-related protein; androgen-regulated gene 1; oxidized-LDL responsive gene 2; glucocorticoid-inducible protein 5; tubulointerstitial nephritis antigen-related protein
Map Location: 1p35.2
Summary: The protein encoded by this gene is similar in sequence to tubulointerstitial nephritis antigen, a secreted glycoprotein that is recognized by antibodies in some types of immune-related tubulointerstitial nephritis. Three transcript variants encoding different isoforms have been found for this gene. [provided by RefSeq, Feb 2011]
Function: May be implicated in the adrenocortical zonation and in mechanisms for repressing the CYP11B1 gene expression in adrenocortical cells. This is a non catalytic peptidase C1 family protein (By similarity).
Ptm: Glycosylated. {ECO
Similarity: Belongs to the peptidase C1 family.
Similarity: Contains 1 SMB (somatomedin-B) domain.
Subcellular Location: Secreted {ECO
Tissue Specificity: Highly expressed in aorta, heart, placenta, kidney and a colorectal adenocarcinoma cell line. Moderately expressed in skeletal muscle, pancreas, lung, lymph nodes, adrenal gland, bone marrow and thyroid. Weakly expressed in colon, small intestine, ovary, spleen, testis and prostate. Predominantly found in vascular smooth muscle cells, but also in cardiac and skeletal muscle cells as well as kidney.
GO function: cysteine-type peptidase activity (IEA); extracellular matrix structural constituent (NAS); polysaccharide binding (IEA); scavenger receptor activity (IEA)
GO process: endosomal transport (TAS); immune response (IEA)
GO component: cytoplasm (IEA); extracellular region (NAS); extracellular space (ISS); extracellular vesicular exosome (IDA)
Domains: Cysteine peptidase, histidine active site; Peptidase C1A, papain C-terminal; Peptidase_C1A; Somatomedin B domain